MiRNA biogenesis and function
RISC in PD: the impact of microRNAs in Parkinson's disease cellular and molecular pathogenesis. Sabrina M. Heman-Ackah, et al. Front Mol Neurosci. 2013;6:40. PMC3834244, F1

MiRNA biogenesis and function. (A) The canonical miRNA biogenesis pathway is Drosha- and Dicer-dependent. It begins with RNA Pol II-mediated transcription of genomic loci containing miRNA genes. The primary transcript is referred to as pri-miRNA and like other RNA Pol II transcripts contains a 5′ 7-methylgunaosine cap and 3′ poly-A tail. The pri-miRNA is processed in the nucleus by Drosha and DGCR8 to form pre-miRNA. The pre-miRNA is then exported into the cytoplasm by Exportin-5 where it is further processed by the RNase III enzyme, Dicer. Interaction with Dicer leads to hairpin cleavage and degradation of the anti-sense strand of the miRNA duplex, while the mature guide strand is complexed with members of the Argonaute family of proteins to form a functional RNA-induced silencing complex (RISC). (B) In a Drosha-dependent and Dicer-independent non-canonical pathway of miRNA biogenesis, the cytoplasmic pri-miRNA undergoes processing by AGO2, although the precise mechanism of miRNA maturation via this pathway remains unclear. (C) Another non-canonical pathway involving Drosha-independent/Dicer-dependent biogenesis generates mirtrons, transcribed from intronic sequences and obtained by splicing and lariat-debranching. Mature miRNA can act via three primary methods: (1) destabilization and cleavage of target mRNA, (2) translational repression, and (3) mRNA stabilization.

Candidate Homo sapiens genes, from OCR of the figure and alias matching: DROSHA, DGCR8, DICER1, AGO1, AGO4, AGO2, AGO3
